OPRK1 (Homo sapiens): relations recorded in PhosphoSitePlus

OPRK1 has its phosphorylation controlled by GRK1 [PMID 18212250, 23086943].